Th1 cell
Atlas of Inflammation Resolution. Organism: Homo sapiens.

Interactions:
- TBX21 [nucleus] => TBX21 [th1cell] (catalysed by STAT4 [th1cell], STAT1 [th1cell]; inhibited by GATA3 [th2cell]; PMID 20103781)
- IL12RB1 [nucleus] => IL12RB1 [th1cell] (catalysed by STAT4 [th1cell], TBX21 [th1cell]; PMID 20843320, 22685315)
- IL12RB2 [nucleus] => IL12RB2 [th1cell] (catalysed by STAT4 [th1cell], TBX21 [th1cell]; PMID 20843320, 22685315)
- IL2 [nucleus] => IL2 [th1cell] (catalysed by STAT4 [th1cell]; PMID 32226303)
- IFNG [nucleus] => IFNG [th1cell] (catalysed by TBX21 [th1cell], RUNX3 [th1cell]; PMID 20103781, 22685315)
- TBX21 [th1cell] activates th1 response (PMID 28623086)
- RUNX3 [nucleus] => RUNX3 [th1cell] (catalysed by TBX21 [th1cell]; PMID 22685315)
- TBX21 [th1cell] inhibits GATA3 [th2cell] (PMID 20399120)
- IFNG [th1cell] => IFNG [secreted] (transport; PMID 20103781)
- IFNG [secreted] inhibits th2 response [th2cell] (PMID 11905838)
- IFNG [secreted] activates cell mediated immunity
- IFNG [secreted] activates induce autoimmunity (PMID 11905838)
- RUNX3 [th1cell] inhibits GATA3 [th2cell] (PMID 19933870)
- GATA3 [th2cell] activates th2 response [th2cell] (PMID 19933870)
- IL2 [th1cell] activates t cell response (PMID 29677473)
- IL2 [th1cell] activates induce autoimmunity (PMID 11905838)
- IL12A [dc/nkt/macrophage/cd4+tcell] => IL12A [secreted] (transport; PMID 24751819, 31795299)
- IL12A [secreted] activates th1 response (PMID 20479986)
- IL12B [dc/nkt/macrophage/cd4+tcell] => IL12B [secreted] (transport; PMID 31795299)
- IL12B [secreted] activates th1 response (PMID 7722452)
- IFNG [dc/nkt/macrophage/cd4+tcell] => IFNG [secreted] (transport; PMID 29615652, 11397944, 23510064)
- IFNG:IFNGR [cytosol] activates IFNG:IFNGR [th1cell] (PMID 11397944)
- IFNG:IFNGR [th1cell] activates receptor signaling pathway via jak-stat [th1cell] (PMID 23325835)
- IL12A:IL12B:IL12 receptor [cytosol] activates IL12:IL12R [th1cell] (PMID 20479986, 17575072)
- IL12:IL12R [th1cell] activates receptor signaling pathway via jak-stat [th1cell] (PMID 17575072)
- IFNG:IFNGR [cytosol] activates IFNG:IFNGR [cell] (PMID 20103781)
- IFNG:IFNGR [cell] activates macrophage activation [cell] (PMID 29856726)

Genes: IL2, TBX21, STAT4, IFNG, IL12B, IL12A, IL12RB1, IL12RB2, IFNGR1, IFNGR2, STAT1, RUNX3, GATA3

Outcomes and processes: th1 response, receptor signaling pathway via jak-stat, th2 response, induce autoimmunity, cell mediated immunity, t cell response, macrophage activation